MYOT (Homo sapiens): relations recorded in Comparative Toxicogenomics Database
This database curates links between chemicals and genes. Its gene-to-gene pairs are inferred by rule, often only because both genes are linked to the same chemical, so the cited papers may not show a direct effect.

MYOT has its expression controlled by ESR2 [PMID 20404318].
MYOT is affected by 17beta-estradiol [PMID 20404318]; CGP 52608 [PMID 28238834]; aflatoxin B1 [PMID 27153756, 32234424]; benzo[a]pyrene [PMID 22316170, 27901495]; butanal [PMID 26079696]; doxorubicin [PMID 28940058, 29803840]; etoposide [PMID 29397400]; hydralazine [PMID 17183730]; nickel atom [PMID 25583101]; pentanal [PMID 26079696]; sodium arsenite [PMID 29301061, 36209798]; sunitinib [PMID 31533062]; torcetrapib [PMID 23228038]; valproic acid [PMID 17183730].
MYOT is in a complex with RORA.